MNXR101009: D-Lactaldehyde NAD+ oxidoreductase (glutathione-formylating)

Reaction: (R)-S-lactoylglutathione (MNXM1093274) + NADH (MNXM10) + H(+) (MNXM1) = glutathione (MNXM490899) + NAD(+) (MNXM8) + (R)-lactaldehyde (MNXM909)
Mass and charge balanced.
Compounds:
- (R)-S-lactoylglutathione (MNXM1093274; chebi:57474), C13H20N3O8S, charge -1, SMILES C[C@@H](O)C(=O)SC[C@H](NC(=O)CC[C@H]([NH3+])C(=O)[O-])C(=O)NCC(=O)[O-]
- NADH (MNXM10; chebi:57945), C21H27N7O14P2, charge -2, SMILES NC(=O)C1=CN([C@@H]2O[C@H](COP(=O)([O-])OP(=O)([O-])OC[C@H]3O[C@@H](N4C=NC5=C4N=CN=C5N)[C@H](O)[C@@H]3O)[C@@H](O)[C@H]2O)C=CC1
- H(+) (MNXM1; mnx:PROTON), H, charge 1, SMILES [H+]
- glutathione (MNXM490899; chebi:57925), C10H16N3O6S, charge -1, SMILES [NH3+][C@@H](CCC(=O)N[C@@H](CS)C(=O)NCC(=O)[O-])C(=O)[O-]
- NAD(+) (MNXM8; chebi:57540), C21H26N7O14P2, charge -1, SMILES NC(=O)C1=CC=C[N+]([C@@H]2O[C@H](COP(=O)([O-])OP(=O)([O-])OC[C@H]3O[C@@H](N4C=NC5=C4N=CN=C5N)[C@H](O)[C@@H]3O)[C@@H](O)[C@H]2O)=C1
- (R)-lactaldehyde (MNXM909; chebi:17167), C3H6O2, charge 0, SMILES C[C@@H](O)C=O

The same reaction in each source database:
- BiGG LALDO (D-Lactaldehyde NAD+ oxidoreductase (glutathione-formylating)): H+ + (R)-S-Lactoylglutathione + Nicotinamide adenine dinucleotide - reduced = Reduced glutathione + D-Lactaldehyde + Nicotinamide adenine dinucleotide
- KEGG R03082 ((R)-lactaldehyde:NAD+ oxidoreductase (glutathione-formylating)): (R)-Lactaldehyde + Glutathione + NAD+ <=> (R)-S-Lactoylglutathione + NADH + H+
- ModelSEED rxn02211 ((R)-Lactaldehyde:NAD+ oxidoreductase (glutathione-formylating); R03082): NAD + GSH + D-Lactaldehyde = NADH + H+ + (R)-S-Lactoylglutathione
- VMH LALDO: Nicotinamide adenine dinucleotide + (R)-lactaldehyde + Reduced glutathione => h + Nicotinamide adenine dinucleotide - reduced + (R)-S-lactoylglutathionate(1-)
